L-threonine biosynthesis in Paraburkholderia xenovorans (strain LB400)

Class: Amino-acid biosynthesis

Sub-pathway: L-threonine from L-aspartate
Step 4 of 5: Homoserine kinase, gene thrB (Bxeno_B0187), UniProt Q13RY4, EC 2.7.1.39
  L-homoserine + ATP = O-phospho-L-homoserine + ADP + H(+) [RHEA:13985]
  Evidence for the pathway: by sequence model
